EC 2.3.1.76: retinol O-fatty-acyltransferase

Reaction catalysed:
- all-trans-retinol + an acyl-CoA = an all-trans-retinyl ester + CoA
Comments:
- Acts on palmitoyl-CoA and other long-chain fatty-acyl derivatives of CoA.
Class: Transferases (EC 2.-.-.-) > Acyltransferases (EC 2.3.-.-) > Transferring groups other than amino-acyl groups (EC 2.3.1.-)
Rhea reactions: all-trans-retinol + an acyl-CoA = an all-trans-retinyl ester + CoA (RHEA:11488)
Pathways recorded on its proteins:
- Glycerolipid metabolism; triacylglycerol biosynthesis (8)
- Lipid metabolism; glycerolipid metabolism (6)

Swiss-Prot proteins (16 in 9 organisms):
- Bos taurus (Bovine): DGAT1 (Q8MK44), DGAT2 (Q70VZ8)
- Chlorocebus aethiops (Green monkey) (Cercopithecus aethiops): DGAT1 (Q9GMF1)
- Danio rerio (Zebrafish) (Brachydanio rerio): dgat2 (Q4V9F0)
- Dictyostelium discoideum (Social amoeba): dgat1 (Q55BH9), dgat2 (Q54GC1)
- Homo sapiens (Human): AWAT2 (Q6E213), DGAT1 (O75907), DGAT2 (Q96PD7)
- Mus musculus (Mouse): Awat2 (Q6E1M8), Dgat1 (Q9Z2A7), Dgat2 (Q9DCV3)
- Rattus norvegicus (Rat): Dgat1 (Q9ERM3), Dgat2 (Q5FVP8)
- Xenopus laevis (African clawed frog): dgat2 (Q6PAZ3)
- Xenopus tropicalis (Western clawed frog) (Silurana tropicalis): dgat2 (Q6P342)
